OptFlux repository model iAK692: Glutamate and Glutamine metabolism
Organism: an organism that the file does not name
5 reactions and 4 genes.

reaction | equation | compartment | EC | gene rule | PMID
SP0097 | NH4+ + L-glutamate + ATP -> L-glutamine + ADP + phosphate + H+ | cytosol | 6.3.1.2 | SPLC1_S630120 | -
SP0100 | L-glutamine + H2O -> L-glutamate + NH4+ | cytosol | 3.5.1.2 | SPLC1_S051190 | -
SP0098 | L-glutamate + H2O + NADP+ <-> NH4+ + alpha-ketoglutarate + NADPH + H+ | cytosol | 1.4.1.4 | SPLC1_S080460 | -
SP0099 | L-glutamate + H2O + NAD+ <-> NH4+ + alpha-ketoglutarate + NADH + H+ | cytosol | 1.4.1.4 | SPLC1_S080460 | - Closed in the default model.
SP0101 | alpha-ketoglutarate + L-glutamine + 2 reduced ferredoxin -> 2 L-glutamate + 2 oxidized ferredoxin | cytosol | 1.4.7.1 | SPLC1_S270380 | -